Pathway: pyridoxal 5'-phosphate salvage
Organism: Aliivibrio salmonicida (strain LFI1238) (Vibrio salmonicida (strain LFI1238))

Class: Cofactor metabolism

Sub-pathway: pyridoxal 5'-phosphate from pyridoxamine 5'-phosphate
Step 1 of 1: Pyridoxine/pyridoxamine 5'-phosphate oxidase, gene pdxH (VSAL_II0021), UniProt B6EQ13, EC 1.4.3.5
  pyridoxamine 5'-phosphate + O2 + H2O = pyridoxal 5'-phosphate + H2O2 + NH4(+) [RHEA:15817]
  pyridoxine 5'-phosphate + O2 = pyridoxal 5'-phosphate + H2O2 [RHEA:15149]
  Cofactors: FMN
  Evidence for the pathway: by sequence model

Sub-pathway: pyridoxal 5'-phosphate from pyridoxine 5'-phosphate
Step 1 of 1: Pyridoxine/pyridoxamine 5'-phosphate oxidase, gene pdxH (VSAL_II0021), UniProt B6EQ13, EC 1.4.3.5
  pyridoxamine 5'-phosphate + O2 + H2O = pyridoxal 5'-phosphate + H2O2 + NH4(+) [RHEA:15817]
  pyridoxine 5'-phosphate + O2 = pyridoxal 5'-phosphate + H2O2 [RHEA:15149]
  Cofactors: FMN
  Function: Catalyzes the oxidation of either pyridoxine 5'-phosphate (PNP) or pyridoxamine 5'-phosphate (PMP) into pyridoxal 5'-phosphate (PLP).
  Evidence for the pathway: by sequence model
